EC 3.4.16.5: carboxypeptidase C (BRENDA) (part 3 of 5)
Reaction: release of a C-terminal amino acid with broad specificity

Satoh, Y.; Kadota, Y.; Oheda, Y.; Kuwahara, J.; Aikawa, S.; Matsuzawa, F.; Doi, H.; Aoyagi, T.; Sakuraba, H.; Itoh, K. Microbial serine carboxypeptidase inhibitors. Comparative analysis of actions on homologous enzymes derived from man, yeast and wheat. [Erratum to document cited in CA142:109255] (2004), J. Antibiot., 57, 316-325.
Organisms: Homo sapiens, Saccharomyces cerevisiae, Triticum aestivum
Substrates and products: benzyloxycarbonyl-Phe-Leu + H2O -> benzyloxycarbonyl-Phe + Leu [Homo sapiens, Saccharomyces cerevisiae, Triticum aestivum]
Inhibitors (-): chymostatin (IC50 at pH 5.6: 0.092 mM, IC50 at pH 6.5: above 0.1 mM) [Homo sapiens]; chymostatin (IC50 at pH 5.6 and at pH 6.5: above 0.1 mM) [Saccharomyces cerevisiae]; chymostatin (IC50 at pH 5.6: 0.013 mM, IC50 at pH 6.5: 0.0022 mM) [Triticum aestivum]; ebelactone B (IC50 at pH 5.6: 0.0016 mM, IC50 at pH 6.5: 0.002 mM) [Homo sapiens]; ebelactone B (IC50 at pH 5.6: 0.00002 mM, IC50 at pH 6.5: 0.00003 mM) [Saccharomyces cerevisiae]; ebelactone B (IC50: 0.0021 mM (at pH 5.6), IC50: 0.0015 mM (at pH 6.5)) [Triticum aestivum]; lactacystin (IC50 at pH 5.6: 0.0052 mM, IC50 at pH 6.5: 0.0018 mM) [Homo sapiens]; lactacystin (IC50 at pH 5.6: 0.048 mM, IC50 at pH 6.5: 0.031 mM) [Saccharomyces cerevisiae]; lactacystin (IC50 at pH 5.6: 0.0014 mM, IC50 at pH 6.5: 0.0043 mM) [Triticum aestivum]; omuralide (IC50 at pH 5.6: 0.000099 mM, IC50 at pH 6.5: 0.000012 mM) [Homo sapiens]; omuralide (IC50 at pH 5.6: 0.000096 mM, IC50 at pH 6.5: 0.000078 mM) [Saccharomyces cerevisiae]; omuralide (IC50 at pH 5.6: 0.0000048 mM, IC50 at pH 6.5: 0.000002 mM) [Triticum aestivum]; piperastatin A (IC50 at pH 5.6: 0.018 mM, IC50 at pH 6.5: 0.032 mM) [Homo sapiens]; piperastatin A (IC50 at pH 5.6: 0.0041 mM, IC50 at pH 6.5: 0.0045 mM) [Saccharomyces cerevisiae]; piperastatin A (IC50 at pH 5.6 and at pH 6.5: above 0.1 mM) [Triticum aestivum]; poststatin (IC50 at pH 5.6 and at pH 6.5: above 0.1 mM) [Homo sapiens, Triticum aestivum]; poststatin (IC50 at pH 5.6: 0.089 mM, IC50 at pH 6.5: 0.029 mM) [Saccharomyces cerevisiae]
IC50: 0.000002-0.0000048 mM for omuralide (IC50 at pH 5.6: mM, IC50 at pH 6.5: 0.000002 mM) [Triticum aestivum]; 0.000012-0.000099 mM for omuralide (IC50 at pH 5.6: 0.000099 mM, IC50 at pH 6.5: 0.000012 mM) [Homo sapiens]; 0.00002-0.00003 mM for ebelactone B (IC50 at pH 5.6: 0.00002 mM, IC50 at pH 6.5: 0.00003 mM) [Saccharomyces cerevisiae]; 0.000078-0.000096 mM for omuralide (IC50 at pH 5.6: 0.000096 mM, IC50 at pH 6.5: 0.000078 mM) [Saccharomyces cerevisiae]; 0.0014-0.0043 mM for lactacystin (IC50 at pH 5.6: 0.0014 mM, IC50 at pH 6.5: 0.0043 mM) [Triticum aestivum]; 0.0015 mM for ebelactone B (IC50: 0.0021 mM (at pH 5.6), IC50: 0.0015 mM (at pH 6.5)) [Triticum aestivum]; 0.0016-0.002 mM for ebelactone B (IC50 at pH 5.6: 0.0016 mM, IC50 at pH 6.5: 0.002 mM) [Homo sapiens]; 0.0018-0.0052 mM for lactacystin (IC50 at pH 5.6: 0.0052 mM, IC50 at pH 6.5: 0.0018 mM) [Homo sapiens]; 0.0022-0.013 mM for chymostatin (IC50 at pH 5.6: 0.013 mM, IC50 at pH 6.5: 0.0022 mM) [Triticum aestivum]; 0.0041-0.0045 mM for piperastatin A (IC50 at pH 5.6: 0.0041 mM, IC50 at pH 6.5: 0.0045 mM) [Saccharomyces cerevisiae]; 0.018-0.032 mM for piperastatin A (IC50 at pH 5.6: 0.018 mM, IC50 at pH 6.5: 0.032 mM) [Homo sapiens]; 0.029-0.089 mM for poststatin (IC50 at pH 5.6:0.089 mM, IC50 at pH 6.5: 0.029 mM) [Saccharomyces cerevisiae]; 0.031-0.048 mM for lactacystin (IC50 at pH 5.6: 0.048 mM, IC50 at pH 6.5: 0.031 mM) [Saccharomyces cerevisiae]; 0.092-0.1 mM for chymostatin (IC50 at pH 5.6: 0.092 mM, IC50 at pH 6.5: above 0.1 mM) [Homo sapiens]; 0.1 mM for chymostatin (IC50 at pH 5.6 and at pH 6.5: above 0.1 mM) [Saccharomyces cerevisiae]; 0.1 mM for piperastatin A (IC50 at pH 5.6 and at pH 6.5: above 0.1 mM) [Triticum aestivum]; 0.1 mM for poststatin (IC50 at pH 5.6 and at pH 6.5: above 0.1 mM) [Homo sapiens, Triticum aestivum]
Names used: Carboxypeptidase II [Triticum aestivum]; carboxypeptidase Y [Saccharomyces cerevisiae]; cathepsin A [Homo sapiens]; CPW [Triticum aestivum]; hCath A [Homo sapiens]

Caesar, R.; Blomberg, A. The stress-induced Tfs1p requires NatB-mediated acetylation to inhibit carboxypeptidase Y and to regulate the protein kinase A pathway (2004), J. Biol. Chem., 279, 38532-38543.
Organisms: Saccharomyces cerevisiae
Inhibitors (-): Tfs1p (NatB-dependent acetylation is essential for the inhibitory activity on carboxypeptidase Y)
Names used: carboxypeptidase Y

Zhou, A.; Li, J. Arabidopsis BRS1 is a secreted and active serine carboxypeptidase (2005), J. Biol. Chem., 280, 35554-35561.
Organisms: Arabidopsis sp.
Natural substrates and products: BRS1 may be involved in an early proteolytic step important for brassinosteroid perception
Substrates and products: furylacryloyl-Ala-Arg + H2O -> furylacryloyl-Ala + Arg; furylacryloyl-Ala-Lys + H2O -> furylacryloyl-Ala + Lys; furylacryloyl-Arg-Leu + H2O -> furylacryloyl-Arg + Leu (preferred substrate); furylacryloyl-Lys-Ala + H2O -> furylacryloyl-Lys + Ala; furylacryloyl-Lys-Leu + H2O -> furylacryloyl-Lys + leu; furylacryloyl-Phe-Ala + H2O -> furylacryloyl-Phe + Ala; furylacryloyl-Phe-Phe + H2O -> furylacryloyl-Phe + Phe
Inhibitors (-): phenylmethylsulfonyl fluoride (irreversible)
Localisation: cell wall; extracellular
Source tissue: seedling
Post-translational modification: glycoprotein
pH optimum: 5.5 (hydrolysis of furyacryloyl-Phe-Ala)
pH range: 5-6 (pH 5.0: about 40% of maximal activity, pH 6.0: about 40% of maximal activity, hydrolysis of furyacryloyl-Phe-Ala)
Temperature optimum: 50 °C (hydrolysis of furyacryloyl-Phe-Ala)
Temperature range: 30-55 °C (30°C: about 45% of maximal activity, 55°C: 75% of maximal activity, hydrolysis of furyacryloyl-Phe-Ala)
Names used: BRS1

Lee, T.H.; Streb, J.W.; Georger, M.A.; Miano, J.M. Tissue expression of the novel serine carboxypeptidase Scpep1 (2006), J. Histochem. Cytochem., 54, 701-711.
Organisms: Mus musculus
Localisation: lysosome
Source tissue: alveolar cell type II; aortic smooth muscle (embryonic); brain (nerve fiber); endothelial cell (embryonic); epithelium (of digestive tract); ganglion (nerve fiber); heart (embryonic); kidney (Scpep 1 is restricted to proximal convoluted tubular epithelium); Langerhans cell; Leydig cell (of testis); lymph node (macrophage-like cells); macrophage (of lung); spleen (macrophage-like cells); testis (Leydig cells); urinary bladder
Post-translational modification: proteolytic modification (Scpep1 is proteolytically cleaved to a mature enzyme)
Names used: retinoid-inducible serine carboxypeptidase; serine carboxypeptidase Scpep1

Liu, F.; Tachibana, S.; Taira, T.; Ishihara, M.; Yasuda, M. Purification and characterization of a new type of serine carboxypeptidase from Monascus purpureus (2004), J. Ind. Microbiol. Biotechnol., 31, 23-28.
Organisms: Monascus purpureus
Protein: IFO 4478
Substrates and products: benzyloxycarbonyl-Ala-Glu + H2O -> benzyloxycarbonyl-Ala + Glu (76% of the activity with benzyloxycarbonyl-Glu-Tyr); benzyloxycarbonyl-Glu-Phe + H2O -> benzyloxycarbonyl-Glu + Phe (119% of the activity with benzyloxycarbonyl-Glu-Tyr); Benzyloxycarbonyl-Glu-Tyr + H2O -> Benzyloxycarbonyl-Glu + Tyr; benzyloxycarbonyl-Gly-Pro-Leu-Gly + H2O -> benzyloxycarbonyl-Gly-Pro-Leu + Gly (59% of the activity with benzyloxycarbonyl-Glu-Tyr); benzyloxycarbonyl-Phe-Ala + H2O -> benzyloxycarbonyl-Phe + Ala (77% of the activity with benzyloxycarbonyl-Glu-Tyr); benzyloxycarbonyl-Phe-Gly + H2O -> benzyloxycarbonyl-Phe + Gly (24% of the activity with benzyloxycarbonyl-Glu-Tyr); benzyloxycarbonyl-Phe-Leu + H2O -> benzyloxycarbonyl-Phe + Leu (21% of the activity with benzyloxycarbonyl-Glu-Tyr); Benzyloxycarbonyl-Phe-Tyr + H2O -> Benzyloxycarbonyl-Phe + Tyr (18% of the activity with benzyloxycarbonyl-Glu-Tyr); benzyloxycarbonyl-Tyr-Glu + H2O -> benzyloxycarbonyl-Tyr + Glu (134% of the activity with benzyloxycarbonyl-Glu-Tyr)
Inhibitors (-): 2-mercaptoethanol (1 mM, 10% inhibition); CaCl2 (1 mM, 16% inhibition); chymostatin (1 mM, 89% inhibition); CuCl (1 mM, 37% inhibition); CuCl2 (1 mM, 39% inhibition); diisopropylfluorophosphate (1 mM, 63% inhibition); FeCl3 (1 mM, 92% inhibition); HgCl2 (1 mM, 54% inhibition); MnCl2 (1 mM, 14% inhibition); Nalpha-tosyl-L-Lys-chloromethyl ketone (1 mM, 13% inhibition); Nalpha-tosyl-L-Phe-chloromethyl ketone (1 mM, 57% inhibition); NEM (1 mM, 71% inhibition); PbCl2 (1 mM, 95% inhibition); PCMB (1 mM, 95% inhibition); pepstatin A (1 mM, 8% inhibition); Phenylmethylsulfonylfluoride (1 mM, 72% inhibition); piperastatin A (1 mM, 70% inhibition); SDS (1 mM, complete inhibition); SnCl2 (1 mM, complete inhibition)
KM: 0.86 mM for benzyloxycarbonyl-Tyr-Glu (pH 4.0, 37°C)
kcat: 291 s-1 for benzyloxycarbonyl-Tyr-Glu (pH 4.0, 37°C)
Specific activity: 2.13 µmol/min/mg
Post-translational modification: glycoprotein (contains 17% carbohydrate)
Subunits: dimer (1 * 64000 + 1 * 67000, SDS-PAGE)
Molecular weight: 64000 Da (1 * 64000 + 1 * 67000, SDS-PAGE); 67000 Da (1 * 64000 + 1 * 67000, SDS-PAGE); 132000 Da (gel filtration)
pH optimum: 4 (hydrolysis of benzyloxycarbonyl-Glu-Tyr)
Temperature optimum: 40 °C (hydrolysis of benzyloxycarbonyl-Glu-Tyr)
pI: 3.7
pH stability: 2-8 (37°C, 1 h, stable)
Thermal stability: 50 °C (pH 5.0, 15 min, stable up to)

Liu, F.; Tachibana, S.; Taira, T.; Ishihara, M.; Kato, F.; Yasuda, M. Purification and characterization of a high molecular mass serine carboxypeptidase from Monascus pilosus (2004), J. Ind. Microbiol. Biotechnol., 31, 572-580.
Organisms: Monascus pilosus
Protein: isoenzyme MpiCP-1; isoenzyme MpiCP-2
Substrates and products: benzoyl-Gly-Arg + H2O -> benzoyl-Gly + Arg (isoenzyme MpiCP-2); benzoyl-Gly-Lys + H2O -> benzoyl-Gly + Lys (isoenzyme MpiCP-2); benzyloxycarbonyl-Ala-Glu + H2O -> benzyloxycarbonyl-Ala + Glu (isoenzyme MpiCP-1); benzyloxycarbonyl-Ala-Glu + H2O -> benzyloxycarbonyl-Ala + Glu (isoenzyme MpiCP-2); benzyloxycarbonyl-Glu-Phe + H2O -> benzyloxycarbonyl-Glu + Phe (isoenzyme MpiCP-1); Benzyloxycarbonyl-Glu-Tyr + H2O -> Benzyloxycarbonyl-Glu + Tyr (isoenzyme MpiCP-1); Benzyloxycarbonyl-Glu-Tyr + H2O -> Benzyloxycarbonyl-Glu + Tyr (isoenzyme MpiCP-2); benzyloxycarbonyl-Phe-Ala + H2O -> benzyloxycarbonyl-Phe + Ala (isoenzyme MpiCP-1); benzyloxycarbonyl-Phe-Ala + H2O -> benzyloxycarbonyl-Phe + Ala (isoenzyme MpiCP-2); benzyloxycarbonyl-Phe-Gly + H2O -> benzyloxycarbonyl-Phe + Gly (isoenzyme MpiCP-2); benzyloxycarbonyl-Phe-Leu + H2O -> benzyloxycarbonyl-Phe + Leu (isoenzyme MpiCP-1); benzyloxycarbonyl-Phe-Leu + H2O -> benzyloxycarbonyl-Phe + Leu (isoenzyme MpiCP-2); benzyloxycarbonyl-Pro-Leu-Gly + H2O -> benzyloxycarbonyl-Pro-Leu + Gly (isoenzyme MpiCP-2); benzyloxycarbonyl-Tyr-Glu + H2O -> benzyloxycarbonyl-Tyr + Glu (preferred substrate for isoenzyme MpiCP-1); benzyloxycarbonyl-Tyr-Glu + H2O -> benzyloxycarbonyl-Tyr + Glu (preferred substrate for isoenzyme MpiCP-2); no activity with benzyloxycarbonyl-Gly-Leu, benzyloxycarbonyl-Gly-Phe, benzyloxycarbonyl-Gly-Pro, benzyloxycarbonyl-Gly-Pro-Leu, benzyloxycarbonyl-Gly-Leu-NH2, benzyloxycarbonyl-Gly-Phe-NH2, benzoyl-Gly-Lys, Leu-Gly-Gly; no activity with benzyloxycarbonylGlu-Phe, benzyloxycarbonyl-Gly-Leu, benzyloxycarbonyl-Gly-Phe, benzyloxycarbonyl-Gly-Pro, benzyloxycarbonyl-Gly-Pro-Leu, benzyloxycarbonyl-Gly-Leu-NH2, benzyloxycarbonyl-Gly-Phe-NH2, Leu-Gly-Gly
Metals and ions: CaCl2 (1 mM, 18% inhibition, isoenzyme MpiCP-1); CdCl2 (1 mM, 18% inhibition, isoenzyme MpiCP-2); CoCl2 (1 mM, 23% inhibition, isoenzyme MpiCP-1); CuCl (1 mM, 33% inhibition, isoenzyme MpiCP-1); CuCl (1 mM, 84% inhibition, isoenzyme MpiCP-2); CuCl2 (1 mM, 36% inhibition, isoenzyme MpiCP-1); CuCl2 (1 mM, 73% inhibition, isoenzyme MpiCP-2); FeCl2 (1 mM, 35% inhibition, isoenzyme MpiCP-1); FeCl2 (1 mM, 73% inhibition, isoenzyme MpiCP-2); FeCl3 (1 mM, 37% inhibition, isoenzyme MpiCP-1); FeCl3 (1 mM, 86% inhibition, isoenzyme MpiCP-2); HgCl2 (1 mM, complete inhibition, isoenzyme MpiCP-2); MgCl2 (1 mM, 15% inhibition, isoenzyme MpiCP-1); NiCl2 (1 mM, 12% inhibition, isoenzyme MpiCP-2); PbCl2 (1 mM, 47% inhibition, isoenzyme MpiCP-2); SnCl2 (1 mM, 47% inhibition, isoenzyme MpiCP-2); ZnSO4 (1 mM, 46% inhibition, isoenzyme MpiCP-2)
Inhibitors (-): 1,2-epoxy-3-(p-nitrophenoxy)propane (1 mM, 14% inhibition, isoenzyme MpiCP-2); 2,2'-dipyridyl (1 mM, 21% inhibition, isoenzyme MpiCP-1; 1 mM, 22% inhibition, isoenzyme MpiCP-2); 2-mercaptoethanol (1 mM, 13% inhibition, isoenzyme MpiCP-2); chymostatin (1 mM, 36% inhibition, isoenzyme MpiCP-1); diisopropylfluorophosphate (1 mM, 39% inhibition, isoenzyme MpiCP-1; 1 mM, 67% inhibition, isoenzyme MpiCP-2); E-64 (1 mM, 10% inhibition, isoenzyme MpiCP-2; 1 mM, 22% inhibition, isoenzyme MpiCP-1); EDTA (1 mM, 38% inhibition, isoenzyme MpiCP-1); Elastatinal (1 mM, 46% inhibition, isoenzyme MpiCP-2); leupeptin (1 mM, 24% inhibition, isoenzyme MpiCP-1; 1 mM, 60% inhibition, isoenzyme MpiCP-2); Monoiodoacetic acid (1 mM, 14% inhibition; 1 mM, 25% inhibition); no inhibition with 1 mM EDTA or chymostatin; Nalpha-tosyl-L-Lys-chloromethyl ketone (1 mM, 13% inhibition, isoenzyme MpiCP-2); Nalpha-tosyl-L-Phe-chloromethyl ketone (1 mM, 12% inhibition, isoenzyme MpiCP-2); PCMB (1 mM, 28% inhibition, isoenzyme MpiCP-1; 1 mM, 97% inhibition, isoenzyme MpiCP-2); pepstatin A (1 mM, 11% inhibition, isoenzyme MpiCP-2; 1 mM, 19% inhibition, isoenzyme MpiCP-1); Phenylmethylsulfonylfluoride (1 mM, 61% inhibition, isoenzyme MpiCP-1; 1 mM, complete inhibition, isoenzyme MpiCP-2); phosphoramidon (1 mM, 17% inhibition, isoenzyme MpiCP-1; 1 mM, 41% inhibition, isoenzyme MpiCP-2); piperastatin A (1 mM, 17% inhibition, isoenzyme MpiCP-2; 1 mM, 87% inhibition, isoenzyme MpiCP-1); tosylphenylalanylchloromethane (1 mM, 35% inhibition, isoenzyme MpiCP-1)
KM: 1.33 mM for benzyloxycarbonyl-Tyr-Glu (pH 4.0, 37°C, isoenzyme MpiCP-1); 1.55 mM for benzyloxycarbonyl-Tyr-Glu (pH 3.5, 37°C, isoenzyme MpiCP-2)
kcat: 723 s-1 for benzyloxycarbonyl-Tyr-Glu (pH 4.0, 37°C, isoenzyme MpiCP-1); 2039 s-1 for benzyloxycarbonyl-Tyr-Glu (pH 3.5, 37°C, isoenzyme MpiCP-2)
Specific activity: 3.91 µmol/min/mg; 4 µmol/min/mg (isoenzyme MpiCP-2)
Post-translational modification: glycoprotein (11% carbohydrate, isoenzyme MpiCP-1); glycoprotein (33% carbohydrate, isoenzyme MpiCP-2)
Subunits: dimer (2 * 61000, isoenzyme MpiCP-1, SDS-PAGE); oligomer (38 * 59000, isoenzyme MpiCP-2, SDS-PAGE)
Molecular weight: 59000 Da (38 * 59000, isoenzyme MpiCP-2, SDS-PAGE); 61000 Da (2 * 61000, isoenzyme MpiCP-1, SDS-PAGE); 125000 Da (isoenzyme MpiCP-1, gel filtration)
pH optimum: 3.5 (isoenzyme MpiCP-2); 4 (isoenzyme MpiCP-1)
Temperature optimum: 50 °C (isoenzyme MpiCP-1); 50 °C (isoenzyme MpiCP-2)
pI: 3.7 (isoenzyme MpiCP-1); 4 (isoenzyme MpiCP-2)
pH stability: 2-8 (37°C, 1 h, isoenzyme MpiCP-1 is stable); 5.5-6.6 (37°C, 1 h, isoenzyme MpiCP-2 is stable up to)
Thermal stability: 50 °C (pH 6.0, 15 min, isoenzyme MpiCP-2 is stable up to); 55 °C (pH 6.0, 15 min, isoenzyme MpiCP-1 is stable)
Purification: isoenzyme MpiCP-1; isoenzyme MpiCP-2
Names used: MpiCP-1; MpiCP-2

Liu, F.; Yasuda, M. Debittering effect of Monascus carboxypeptidase during the hydrolysis of soybean protein (2005), J. Ind. Microbiol. Biotechnol., 32, 487-489.
Organisms: Monascus pilosus
Application: nutrition (MpiCP-1 suppresses and reverses the development of the bitterness taste that results from the pepsin hydrolysis of soybean protein by releasing mainly hydrophobic amino acids from the C-termini of the bitter components)
Names used: MpiCP-1

Mima, J.; Hayashida, M.; Fujii, T.; Narita, Y.; Hayashi, R.; Ueda, M.; Hata, Y. Structure of the carboxypeptidase Y inhibitor IC in complex with the cognate proteinase reveals a novel mode of the proteinase-protein inhibitor interaction (2005), J. Mol. Biol., 346, 1323-1334.
Organisms: Saccharomyces cerevisiae
Protein: PRC1 (P00729)
Inhibitors (-): carboxypeptidase Y inhibitor IC
Crystal structure: hanging-drop vapor diffusion method, crystal strcuture of the carboxypeptidase Y inhibitor Ic in complex with carboxypeptidase Y at 2.7 A resolution
Names used: carboxypeptidase Y

Zouhar, J.; Hicks, G.R.; Raikhel, N.V. Sorting inhibitors (Sortins): Chemical compounds to study vacuolar sorting in Arabidopsis (2004), Proc. Natl. Acad. Sci. USA, 101, 9497-9501.
Organisms: Arabidopsis sp.
Inhibitors (-): sublethal dose of sortin 1 cause reversible defects in vacuole biogenesis and root development. Treatment with sortin 1 results in carboxypeptidase Y secretion
Localisation: vacuole
Source tissue: cell suspension culture; seedling
Names used: AtCPY

Lebed, K.; Kulik, A.J.; Forro, L.; Lekka, M. Atomic force microscopy and quartz crystal microbalance study of the lectin-carbohydrate interaction kinetics (2007), Acta Phys. Pol. A, 111, 273-286.
Organisms: Saccharomyces cerevisiae
Names used: carboxypeptidase Y; CaY

Hamberg, A.; Kempka, M.; Sjoedahl, J.; Roeraade, J.; Hult, K. C-terminal ladder sequencing of peptides using an alternative nucleophile in carboxypeptidase Y digests (2006), Anal. Biochem., 357, 167-172.
Organisms: Saccharomyces cerevisiae
Substrates and products: adrenocorticotropic hormone fragment 7-38 + H2O -> ?; bombesin + H2O -> ?; corticotropin-releasing factor fragment 6-33 + H2O -> ?; Glucagon + H2O -> ?; N-acetyl-renin tetradecapeptide + H2O -> ?; oxidized insulin B + H2O -> ?
Names used: carboxypeptidase Y; CPY

Birkus, G.; Wang, R.; Liu, X.; Kutty, N.; MacArthur, H.; Cihlar, T.; Gibbs, C.; Swaminathan, S.; Lee, W.; McDermott, M. Cathepsin A is the major hydrolase catalyzing the intracellular hydrolysis of the antiretroviral nucleotide phosphonoamidate prodrugs GS-7340 and GS-9131 (2007), Antimicrob. Agents Chemother., 51, 543-550.
Organisms: Homo sapiens
Substrates and products: 9-(R)-4'-(R)-[[[(S)-1-[(ethoxycarbonyl)ethyl]amino]phenoxyphosphinyl]methoxy]-2'-fluoro-1'-furanyladenine + H2O -> ?; 9-[(R)-2-[[(S)-[[(S)-1-(isopropoxycarbonyl)ethyl]amino]phenoxyphosphinyl]methoxy]-propyl]adenine + H2O -> ?
Inhibitors (-): 3,4-dichloroisocoumarin (effective inhibitor); diisopropyl fluorophosphate (effective inhibitor); not inhibited by trans-epoxysuccinyl-L-leucylamido-(4-guanidino)butane
IC50: 0.0006 mM for 3,4-dichloroisocoumarin; 0.01 mM for diisopropyl fluorophosphate
KM: 0.363 mM for 9-(R)-4'-(R)-[[[(S)-1-[(ethoxycarbonyl)ethyl]amino]phenoxyphosphinyl]methoxy]-2'-fluoro-1'-furanyladenine; 0.61 mM for 9-[(R)-2-[[(S)-[[(S)-1-(isopropoxycarbonyl)ethyl]amino]phenoxyphosphinyl]methoxy]-propyl]adenine
kcat: 237 s-1 for 9-(R)-4'-(R)-[[[(S)-1-[(ethoxycarbonyl)ethyl]amino]phenoxyphosphinyl]methoxy]-2'-fluoro-1'-furanyladenine; 1777 s-1 for 9-[(R)-2-[[(S)-[[(S)-1-(isopropoxycarbonyl)ethyl]amino]phenoxyphosphinyl]methoxy]-propyl]adenine
Source tissue: blood; fibroblast; mononuclear cell
Molecular weight: 29000 Da (SDS-PAGE); 100000 Da (native complex, SDS-PAGE)
pI: 5.5 (isoelectric focusing)
Purification: Superdex S-200 gel filtration and HR Mono P column chromatography
Names used: CatA; cathepsin A; lysosomal carboxypeptidase A

Nakamura, T.; Ando, A.; Takagi, H.; Shima, J. EOS1, whose deletion confers sensitivity to oxidative stress, is involved in N-glycosylation in Saccharomyces cerevisiae (2007), Biochem. Biophys. Res. Commun., 353, 293-298.
Organisms: Saccharomyces cerevisiae, Saccharomyces cerevisiae EOS1
Post-translational modification: glycoprotein [Saccharomyces cerevisiae]
Names used: carboxypeptidase Y [Saccharomyces cerevisiae]

Mukherjee, S.; Kallay, L.; Brett, C.L.; Rao, R. Mutational analysis of the intramembranous H10 loop of yeast Nhx1 reveals a critical role in ion homoeostasis and vesicle trafficking (2006), Biochem. J., 398, 97-105.
Organisms: Saccharomyces cerevisiae
Variants: E355A (no CPY secretion); E355Q (mutant shows moderate CPY secretion); E365A (mutant shows moderate CPY secretion); E369A (mutant shows moderate CPY secretion); E371A (mutant shows CPY secretion similar to the wild type); F367L (no CPY secretion); N356A (mutant shows CPY secretion similar to the wild type); Y361F (no CPY secretion)
Names used: carboxypeptidase Y; CPY

Bayes, A.; Fernandez, D.; Sola, M.; Marrero, A.; Garcia-Pique, S.; Aviles, F.X.; Vendrell, J.; Gomis-Rueth, F.X. Caught after the act: a human A-type metallocarboxypeptidase in a product complex with a cleaved hexapeptide (2007), Biochemistry, 46, 6921-6930.
Organisms: Homo sapiens
Substrates and products: N-(4-methoxyphenyl-azoformyl)-L-Phe-OH + H2O -> ?
Inhibitors (-): Phe-Asn-Arg-Ala-Val-Asp; Phe-Asn-Arg-Ala-Val-Val; Phe-Asn-Arg-Pro-Val-Asp; Phe-Asn-Arg-Pro-Val-Val
IC50: 0.63 mM for Phe-Asn-Arg-Ala-Val-Val (in 50 mM Tris-HCl and 0.1 M NaCl (pH 7.5)); 0.71 mM for Phe-Asn-Arg-Pro-Val-Val (in 50 mM Tris-HCl and 0.1 M NaCl (pH 7.5)); 0.72 mM for Phe-Asn-Arg-Ala-Val-Asp (in 50 mM Tris-HCl and 0.1 M NaCl (pH 7.5)); 0.91 mM for Phe-Asn-Arg-Pro-Val-Asp (in 50 mM Tris-HCl and 0.1 M NaCl (pH 7.5))
Crystal structure: sitting drop vapour diffusion method with 0.2 M potassium thiocyanate and 20% PEG 3350
Cloning: expressed in Pichia pastoris
Purification: TSK-DEAE 5PW column chromatography
Names used: A-type metallocarboxypeptidase; carboxypeptidase A4; CPA4

Fukada, H.; Mima, J.; Nagayama, M.; Kato, M.; Ueda, M. Biochemical analysis of the yeast proteinase inhibitor (IC) homolog ICh and its comparison with IC (2007), Biosci. Biotechnol. Biochem., 71, 472-480.
Organisms: Saccharomyces cerevisiae, Saccharomyces cerevisiae BJ2168
Substrates and products: N-benzoyl-L-tyrosine-p-nitroanilide + H2O -> N-benzoyl-L-tyrosine + p-nitroaniline [Saccharomyces cerevisiae, Saccharomyces cerevisiae BJ2168]
Inhibitors (-): carboxypeptidase inhibitor IC [Saccharomyces cerevisiae]; not inhibited by ICh, a homolog of carboxypeptidase inhibitor IC [Saccharomyces cerevisiae]
Purification: Butyl-Toyopearl 650C column chromatography and DEAE Sephadex A-50 gel filtration [Saccharomyces cerevisiae]
Names used: carboxypeptidase Y [Saccharomyces cerevisiae]; CPY [Saccharomyces cerevisiae]

Iwaki, T.; Morita, T.; Tanaka, N.; Giga-Hama, Y.; Takegawa, K. Loss of a GPI-anchored membrane protein Aah3p causes a defect in vacuolar protein sorting in Schizosaccharomyces pombe (2007), Biosci. Biotechnol. Biochem., 71, 623-626.
Organisms: Schizosaccharomyces pombe
Substrates and products: benzyloxycarbonyl-Glu-Phe + H2O -> benzyloxycarbonyl-Glu + Phe
Localisation: endoplasmic reticulum (premature enzyme); Golgi apparatus (premature enzyme); vacuole (mature enzyme)
Names used: carboxypeptidase Y; CPY

Mima, J.; Fukada, H.; Nagayama, M.; Ueda, M. Specific membrane binding of the carboxypeptidase Y inhibitor IC, a phosphatidylethanolamine-binding protein family member (2006), FEBS J., 273, 5374-5383.
Organisms: Saccharomyces cerevisiae
Inhibitors (-): carboxypeptidase Y inhibitor IC
Localisation: vacuole
Names used: carboxypeptidase Y; CPY

Wuenschmann, J.; Beck, A.; Meyer, L.; Letzel, T.; Grill, E.; Lendzian, K.J. Phytochelatins are synthesized by two vacuolar serine carboxypeptidases in Saccharomyces cerevisiae (2007), FEBS Lett., 581, 1681-1687.
Organisms: Saccharomyces cerevisiae, Saccharomyces cerevisiae BY4741
Substrates and products: phytochelatin + H2O -> phytochelatin 2 + ? [Saccharomyces cerevisiae, Saccharomyces cerevisiae BY4741]
Metals and ions: Cd2+ (stimulates activity) [Saccharomyces cerevisiae]
pH optimum: 6-6.5 [Saccharomyces cerevisiae]
Names used: carboxypeptidase C [Saccharomyces cerevisiae]; carboxypeptidase Y [Saccharomyces cerevisiae]; CPC [Saccharomyces cerevisiae]; CPY [Saccharomyces cerevisiae]; serine carboxypeptidase [Saccharomyces cerevisiae]

Lee, S.A.; Jones, J.; Khalique, Z.; Kot, J.; Alba, M.; Bernardo, S.; Seghal, A.; Wong, B. A functional analysis of the Candida albicans homolog of Saccharomyces cerevisiae VPS4 (2007), FEMS Yeast Res., 7, 973-985.
Organisms: Candida albicans, Saccharomyces cerevisiae
Variants: the gene vps4 null mutant missorts the vacuolar enzyme carboxypeptidase Y [Saccharomyces cerevisiae, Candida albicans]
Names used: carboxypeptidase Y [Saccharomyces cerevisiae, Candida albicans]; CPY [Saccharomyces cerevisiae, Candida albicans]

Komai, T.; Kawabata, C.; Tojo, H.; Gocho, S.; Ichishima, E. Purification of serine carboxypeptidase from the hepatopancreas of Japanese common squid Todarodes pacificus and its application for elimination of bitterness from bitter peptides (2007), Fish. Sci., 73, 404-411.
Organisms: Todarodes pacificus
Substrates and products: benzyloxycarbonyl-Glu-Phe + H2O -> benzyloxycarbonyl-Glu + Phe (150% activity compared to benzyloxycarbonyl-Glu-Tyr); Benzyloxycarbonyl-Glu-Tyr + H2O -> Benzyloxycarbonyl-Glu + Tyr (100% activity); Benzyloxycarbonyl-Gly-Leu + H2O -> Benzyloxycarbonyl-Gly + Leu (17% activity compared to benzyloxycarbonyl-Glu-Tyr); benzyloxycarbonyl-Gly-Met + H2O -> benzyloxycarbonyl-Gly + Met (19% activity compared to benzyloxycarbonyl-Glu-Tyr); Benzyloxycarbonyl-Gly-Phe + H2O -> Benzyloxycarbonyl-Gly + Phe (21% activity compared to benzyloxycarbonyl-Glu-Tyr); benzyloxycarbonyl-Gly-Pro-Leu-Gly + H2O -> benzyloxycarbonyl-Gly-Pro-Leu + Gly (309% activity compared to benzyloxycarbonyl-Glu-Tyr); benzyloxycarbonyl-Gly-Pro-Leu-Gly-Pro + H2O -> benzyloxycarbonyl-Gly-Pro-Leu-Gly + Pro (3% activity compared to benzyloxycarbonyl-Glu-Tyr); Benzyloxycarbonyl-Gly-Val + H2O -> Benzyloxycarbonyl-Gly + Val (24% activity compared to benzyloxycarbonyl-Glu-Tyr); benzyloxycarbonyl-Phe-Ala + H2O -> benzyloxycarbonyl-Phe + Ala (219% activity compared to benzyloxycarbonyl-Glu-Tyr); benzyloxycarbonyl-Phe-Leu + H2O -> benzyloxycarbonyl-Phe + Leu (483% activity compared to benzyloxycarbonyl-Glu-Tyr); benzyloxycarbonyl-Phe-Pro + H2O -> benzyloxycarbonyl-Phe + Pro (12% activity compared to benzyloxycarbonyl-Glu-Tyr); Benzyloxycarbonyl-Phe-Tyr + H2O -> Benzyloxycarbonyl-Phe + Tyr (114% activity compared to benzyloxycarbonyl-Glu-Tyr); benzyloxycarbonyl-Phe-Tyr-Gly + H2O -> benzyloxycarbonyl-Phe-Tyr + Gly (172% activity compared to benzyloxycarbonyl-Glu-Tyr); benzyloxycarbonyl-Phe-Tyr-Leu + H2O -> benzyloxycarbonyl-Phe-Tyr + Leu (120% activity compared to benzyloxycarbonyl-Glu-Tyr); benzyloxycarbonyl-Tyr-Gly + H2O -> benzyloxycarbonyl-Tyr + Gly (188% activity compared to benzyloxycarbonyl-Glu-Tyr); benzyloxycarbonyl-Tyr-Phe + H2O -> benzyloxycarbonyl-Tyr + Phe (201% activity compared to benzyloxycarbonyl-Glu-Tyr); corn gluten + H2O -> ?; no activity towards benzyloxycarbonyl-Gly-Pro, benzoyl-Gly-Lys, and benzyloxycarbonyl-Pro-Pro; pepsin-digested soy protein + H2O -> ?; trypsin-digested casein + H2O -> ?
Activators (+): 1-chloro-3-tosylamido-2-heptanone (10% increase of activity at 10 mM); antipain (15 increase of activity at 0.1 mM); EDTA (25% increase of activity at 10 mM); leupeptin (20% increase of activity at 0.1 mM); N-ethylmaleimide (8% increase of activity at 10 mM); o-phenanthroline (4% increase of activity at 5 mM); pepstatin A (5% increase of activity at 0.1 mM)
Inhibitors (-): (S)-1-chloro-4-phenyl-3-tosylamido-2-butanone (37% residual activity at 1 mM); CaCl2 (73% residual activity at 10 mM); chymostatin (5% residual activity at 1 mM); CoSO4 (62% residual activity at 10 mM); CuSO4 (4% residual activity at 10 mM); diisopropylfluorophosphate (complete inhibition at 5 mM, at 30°C and pH 3.1); HgCl2 (complete inhibition at 1 mM, at 30°C and pH 3.1); Monoiodoacetic acid (complete inhibition at 1 mM, at 30°C and pH 3.1); N-(N-[1-trans-3-carboxyoxiran-2-carbonyl]-L-leucyl)-agmatine (93% residual activity at 1 mM); p-chloromercuribenzoic acid (complete inhibition at 1 mM, at 30°C and pH 3.1); Pb(CH3COO)2 (60% residual activity at 10 mM); Phenylmethylsulfonylfluoride (48% residual activity at 1 mM); ZnSO4 (69% residual activity at 10 mM)
Source tissue: hepatopancreas
Variants: nutrition (the enzyme can be used to eliminate the bitterness of bitter peptides)
Subunits: monomer (1 * 36000, SDS-PAGE); monomer (1 * 42000, gel filtration)
Molecular weight: 36000 Da (SDS-PAGE); 42000 Da (gel filtration)
pH optimum: 4
Temperature optimum: 40 °C
pI: 6 (isoelectric focusing)
pH stability: 2-6 (at pH 3.1, its relative activity is maintained (70%), the enzyme remains stable in the pH range of 2-6 at 30°C for 30 min)
Thermal stability: 45-50 °C (the enzyme activity remained intact at temperatures below 45°C, but declined rapidly at temperatures exceeding 50°C)
Purification: Mono S cation exchange column chromatography and Superdex 75 gel filtration
Names used: acidic serine carboxypeptidase; CPase

Peteri, Z.; Teren, J.; Vagvoelgyi, C.; Varga, J. Ochratoxin degradation and adsorption caused by astaxanthin-producing yeasts (2007), Food Microbiol., 24, 205-210.
Organisms: Phaffia rhodozyma, Phaffia rhodozyma CBS 5905
Substrates and products: ochratoxin A + H2O -> ochratoxin alpha [Phaffia rhodozyma, Phaffia rhodozyma CBS 5905]
Inhibitors (-): 1,10-phenanthroline [Phaffia rhodozyma]; EDTA [Phaffia rhodozyma]
Temperature optimum: 30 °C (above 30°C) [Phaffia rhodozyma]
Names used: carboxypeptidase a [Phaffia rhodozyma]

Wu, T.H.; Hsieh, S.C.; Yu, C.Y.; Lee, Y.F.; Tsai, C.Y.; Yu, C.L. Intact protein core structure is essential for protein-binding, mononuclear cell proliferating, and neutrophil phagocytosis-enhancing activities of normal human urinary Tamm-Horsfall glycoprotein (2008), Int. Immunopharmacol., 8, 90-99.
Organisms: Saccharomyces cerevisiae
Substrates and products: Tamm-Horsfall glycoprotein + H2O -> ?
Names used: carboxypeptidase Y; Case

Mariniello, L.; Giosafatto, C.V.; Di Pierro, P.; Sorrentino, A.; Porta, R. Synthesis and resistance to in vitro proteolysis of transglutaminase cross-linked phaseolin, the major storage protein from Phaseolus vulgaris (2007), J. Agric. Food Chem., 55, 4717-4721.
Organisms: Phaseolus vulgaris
Subunits: homotrimer (3 * 50000, SDS-PAGE)
Molecular weight: 50000 Da (3 * 50000, SDS-PAGE); 150000 Da (SDS-PAGE)
Names used: Phaseolin

Montoya, C.A.; Leterme, P.; Victoria, N.F.; Toro, O.; Souffrant, W.B.; Beebe, S.; Lalles, J.P. Susceptibility of phaseolin to in vitro proteolysis is highly variable across common bean varieties (Phaseolus vulgaris) (2008), J. Agric. Food Chem., 56, 2183-2191.
Organisms: Phaseolus vulgaris
Source tissue: seed
Subunits: SDS-PAGE, the number of subunits among phaseolins varies from 2 to 6 with a specific molecular weight for each subunit ranging from 54700 to 41100 Da depending on the cultivar investigated
Molecular weight: 41100-54700 Da (SDS-PAGE, the number of subunits among phaseolins varies from 2 to 6 with a specific molecular weight for each subunit ranging from 54700 to 41100 Da depending on the cultivar investigated)
Names used: Phaseolin

Hermo, L.; Korah, N.; Gregory, M.; Liu, L.Y.; Cyr, D.G.; DAzzo, A.; Smith, C.E. Structural alterations of epididymal epithelial cells in cathepsin A-deficient mice affect the blood-epididymal barrier and lead to altered sperm motility (2007), J. Androl., 28, 784-797.
Organisms: Mus musculus
Localisation: lysosome
Source tissue: epididymis
Names used: PpcA; protective protein cathepsin A

Wiradjaja, F.; Ooms, L.M.; Tahirovic, S.; Kuhne, E.; Devenish, R.J.; Munn, A.L.; Piper, R.C.; Mayinger, P.; Mitchell, C.A. Inactivation of the phosphoinositide phosphatases Sac1p and Inp54p leads to accumulation of phosphatidylinositol 4,5-bisphosphate on vacuole membranes and vacuolar fusion defects (2007), J. Biol. Chem., 282, 16295-16307.
Organisms: Saccharomyces cerevisiae
Localisation: vacuole
Molecular weight: 61000 Da (mature enzyme, SDS-PAGE)
Names used: carboxypeptidase Y; CPY

Mishra, S.; Dubey, R.S. Inhibition of ribonuclease and protease activities in arsenic exposed rice seedlings: role of proline as enzyme protectant (2006), J. Plant Physiol., 163, 927-936.
Organisms: Oryza sativa
Protein: cultivars Malviya-36 and Pant-12
Substrates and products: N-carbobenzoxy-L-Phe-L-Ala + H2O -> N-carbobenzoxy-L-Phe + L-Ala
Metals and ions: As3+ (marked increase of activity at 0.05 mM)
Source tissue: root; seedling; shoot

Franco, E.J.; Hofstetter, H.; Hofstetter, O. A comparative evaluation of random and site-specific immobilization techniques for the preparation of antibody-based chiral stationary phases (2006), J. Sep. Sci., 29, 1458-1469.
Organisms: Saccharomyces cerevisiae
Substrates and products: CPD-Y can be used to specifically modify the C-terminus of peptides and proteins, for example biotinylation of antibodies at their C-termini
Names used: carboxypeptidase Y; CPD-Y